Organism: Pseudomonas aeruginosa PAO1
Location: Cell inner membrane; Multi-pass membrane protein
General function: Energy production and conversion
Specific function: A possible function for this protein is to guide the assembly of the membrane sector of the ATPase enzyme complex

## Reactions
ATP + H+[cytosol] + H2O <=> ADP + phosphate + H+[periplasm]

## Metabolites
Adenosine triphosphate; ADP; Hydrogen ion; Phosphate; Water

## Gene Ontology
Component: macromolecular complex; protein complex; proton-transporting ATP synthase complex, coupling factor F(o); proton-transporting two-sector ATPase complex, proton-transporting domain
Function: cation transmembrane transporter activity; hydrogen ion transmembrane transporter activity; inorganic cation transmembrane transporter activity; ion transmembrane transporter activity; monovalent inorganic cation transmembrane transporter activity; substrate-specific transmembrane transporter activity; transmembrane transporter activity; transporter activity
Process: ATP biosynthetic process; ATP synthesis coupled proton transport; cellular nitrogen compound metabolic process; metabolic process; nitrogen compound metabolic process; nucleobase, nucleoside and nucleotide metabolic process; nucleobase, nucleoside, nucleotide and nucleic acid metabolic process; nucleoside phosphate metabolic process; nucleotide metabolic process; purine nucleoside triphosphate biosynthetic process; purine nucleotide biosynthetic process; purine nucleotide metabolic process; purine ribonucleoside triphosphate biosynthetic process

Protein: ATP synthase protein I (atpI, PA5561)